Pathway figure: Familial Parkinson's disease iPSCs show cellular deficits in mitochondrial responses that can be pharmacologically rescued
Paper: Familial Parkinson's disease iPSCs show cellular deficits in mitochondrial responses that can be pharmacologically rescued. Oliver Cooper, et al. Sci Transl Med. ;4(141):141ra90-141ra90. PMC3462009, F1

Caption: To analyze cellular vulnerability and dysfunctional oxidative phosphorylation relevant to PD, ten different cellular stressors were administered to cells derived from PD patients and asymptomatic individuals carrying PINK1 or LRRK2 genetic mutations, and healthy subjects who were not carrying these PD-associated mutations. The cellular stressors were known to affect pathways implicated in PD pathogenesis, such as oxidative phosphorylation, the autophagy-lysosomal pathway or the ubiquitin-proteasome system (UPS).
